Drug: Aloxiprin (INN)
KEGG drug D07421
Also called: Superpyrin (TN)

Efficacy
* Analgesic, Anti-inflammatory, Antipyretic, COX inhibitor

Targets
* PTGS1 (COX1)
* PTGS2 (COX2)

Pathways of the targets
* Arachidonic acid metabolism (hsa00590)

Class
* Blood modifier agent
* DG01950  Antithrombotic agent
* DG01712  Antiplatelet agent
* Anti-inflammatory
* DG01504  Nonsteroidal anti-inflammatory drug (NSAID)
* DG01909  Anti-inflammatory drug, salicylic acid derivatives

Classification
* Anatomical Therapeutic Chemical (ATC) classification > B BLOOD AND BLOOD FORMING ORGANS > B01 ANTITHROMBOTIC AGENTS > B01A ANTITHROMBOTIC AGENTS > B01AC Platelet aggregation inhibitors excl. heparin > B01AC15 Aloxiprin
* Anatomical Therapeutic Chemical (ATC) classification > N NERVOUS SYSTEM > N02 ANALGESICS > N02B OTHER ANALGESICS AND ANTIPYRETICS > N02BA Salicylic acid and derivatives > N02BA02 Aloxiprin
* Drug groups > Blood modifier agent > DG01950  Antithrombotic agent > DG01712  Antiplatelet agent
* Drug groups > Anti-inflammatory > DG01504  Nonsteroidal anti-inflammatory drug (NSAID) > DG01909  Anti-inflammatory drug, salicylic acid derivatives
* Target-based classification of drugs > Enzymes > Oxidoreductases (EC1) > Prostaglandin synthase > PTGS1 (COX1)
* Target-based classification of drugs > Enzymes > Oxidoreductases (EC1) > Prostaglandin synthase > PTGS2 (COX2)

Comment
* Salicylic acid derivative
* ATC code: B01AC15 N02BA02

Cross-references
* CAS: 9014-67-9
* PubChem: 51091755
* » Japanese version   » Back
